Organism: Homo sapiens

Regulation collected from pathway and interaction resources:
DOK7 (Protein Dok-7) induces transcription of [this gene product] [TransmiR; PMID 28454357]
HNF4A (Hepatocyte nuclear factor 4-alpha) induces transcription of [this gene product] [TransmiR; PMID 23775631]
TCF3 (Transcription factor E2-alpha) induces transcription of [this gene product] [TransmiR; PMID 28454357]

Target: hsa-miR-495-3p
Identifier: MIMAT0002817